TGF-beta signaling pathway
KEGG network element N00063, Homo sapiens
Type: Reference

[Definition]
TGFB -> (TGFBR2+TGFBR1) -> (SMAD2,SMAD3) == SMAD4

[Steps]
1) TGFB (TGFB1, TGFB2, TGFB3) activates (TGFBR2+TGFBR1).
2) (TGFBR2+TGFBR1) activates (SMAD2,SMAD3).
3) (SMAD2,SMAD3) forms a complex with SMAD4.

[Genes]
* TGFB1; transforming growth factor beta 1 (GeneID 7040)
* TGFB2; transforming growth factor beta 2 (GeneID 7042)
* TGFB3; transforming growth factor beta 3 (GeneID 7043)
* TGFBR2; transforming growth factor beta receptor 2 (GeneID 7048)
* TGFBR1; transforming growth factor beta receptor 1 (GeneID 7046)
* SMAD2; SMAD family member 2 (GeneID 4087)
* SMAD3; SMAD family member 3 (GeneID 4088)
* SMAD4; SMAD family member 4 (GeneID 4089)

[Network maps]
* TGFB signaling (nt06507)
* Colorectal cancer (nt06260)
* Gastric cancer (nt06261)
* Hepatocellular carcinoma (nt06263)
* Chronic myeloid leukemia (nt06276)
* TGFB signaling (cancer) (nt06218)
* Human T-cell leukemia virus 1 (HTLV-1) (nt06160)
* Hepatitis B virus (HBV) (nt06162)

[Pathways]
* TGF-beta signaling pathway (hsa04350)

[References]
* Schmierer B and Hill CS. TGFbeta-SMAD signal transduction: molecular specificity and functional flexibility. Nat Rev Mol Cell Biol 8:970-82 (2007) doi:10.1038/nrm2297
* Derynck R and Zhang YE. Smad-dependent and Smad-independent pathways in TGF-beta family signalling. Nature 425:577-84 (2003) doi:10.1038/nature02006
* Massague J. How cells read TGF-beta signals. Nat Rev Mol Cell Biol 1:169-78 (2000) doi:10.1038/35043051
* Massague J. TGF-beta signal transduction. Annu Rev Biochem 67:753-91 (1998) PMID:9759503
* Yang L et al. TGF-beta and immune cells: an important regulatory axis in the tumor microenvironment and progression. Trends Immunol 31:220-7 (2010) doi:10.1016/j.it.2010.04.002
